Automatic matches of the figure's words to Homo sapiens gene names (unchecked): TGFBR3, ACVR1, INSR, IRS2, NOTCH1, NOTCH2, SOCS1, IGF2BP2, IGF2BP1, KAT2B, SMAD3, SMAD7, FOXO1

Caption: Signaling pathways modulated by EV miRNAs associated with T2DM. Pathway diagram showing selected EV miRNAs (diamonds) that change in response to metformin treatment directly regulating critical targets of insulin signaling (purple), Notch signaling (green), and TGFβ/BMP signaling (cyan).
Paper: Extracellular Vesicle Encapsulated MicroRNAs in Patients with Type 2 Diabetes Are Affected by Metformin Treatment. Vikas Ghai, et al. J Clin Med. 2019 May;8(5):617. PMC6571700, F8
Pathway figure: Signaling pathways modulated by EV miRNAs associated with T2DM
